UBASH3B mediated tumor suppressive signaling
Investigating the role of UBASH3B in cancer: structural relevance, physiological functions, and therapeutic possibilities. Sophie Werner, et al. J Exp Clin Cancer Res. 2025;44(NA). PMC12398026, F3

UBASH3B mediated tumor suppressive signaling. Loss of UBASH3B leads to increased phosphorylation of CBL, relieving its inhibition and promoting receptor tyrosine kinase (RTK) signaling. UBASH3B deficiency dephosphorylates the BCR-ABL fusion protein (p210), contributing to oncogenic signaling in leukemia. The p210 fusion protein also triggers downstream signaling pathways, including JAK/STAT, PI3K/Akt/mTOR, and Ras/Raf/MEK/ERK. UBASH3B loss also disrupts its interaction with MRPL12, impairing mitochondrial metabolic regulation. Collectively, these alterations drive cancer progression by enhancing UBASH3B tumor suppressive signaling. Figure created with BioRender.com

Candidate Homo sapiens genes, from OCR of the figure and alias matching: EGF, EGFR, UBASH3B, POLRMT, MTOR
